MNXR144833: episterol ester hydrolase, yeast-specific

Reaction: 4 hexadecanoate (MNXM108) + 2 episterol (MNXM1370094) + 2 hexacosanoate (MNXM1833) + 6 octadecanoate (MNXM236) + 3 tetradecanoate (MNXM314) + 54 octadecenoate (MNXM65309) + 131 hexadecenoate (MNXM900) = 2 episterol ester, yeast-specific (MNXM11496) + 200 H2O (WATER)
Not balanced or not checked.
Compounds:
- hexadecanoate (MNXM108; chebi:7896), C16H31O2, charge -1, SMILES CCCCCCCCCCCCCCCC(=O)[O-]
- episterol (MNXM1370094; chebi:23929), C28H46O, charge 0, SMILES C=C(CC[C@@H](C)[C@H]1CC[C@H]2C3=CC[C@H]4C[C@@H](O)CC[C@]4(C)[C@H]3CC[C@]12C)C(C)C
- hexacosanoate (MNXM1833; chebi:31013), C26H51O2, charge -1, SMILES CCCCCCCCCCCCCCCCCCCCCCCCCC(=O)[O-]
- octadecanoate (MNXM236; chebi:25629), C18H35O2, charge -1, SMILES CCCCCCCCCCCCCCCCCC(=O)[O-]
- tetradecanoate (MNXM314; chebi:30807), C14H27O2, charge -1, SMILES CCCCCCCCCCCCCC(=O)[O-]
- octadecenoate (MNXM65309; chebi:78049), CO2*, charge -1, SMILES [*]C(=O)[O-]
- hexadecenoate (MNXM900; seedM:cpd15237)
- episterol ester, yeast-specific (MNXM11496; seedM:cpd16880)
- H2O (WATER; mnx:WATER), H2O, charge 0, SMILES [H]O[H]

The same reaction in each source database:
- ModelSEED rxn13255 (episterol ester hydrolase, yeast-specific; EPISTESTH_SC): H2O + 0.01 episterol ester, yeast-specific = H+ + 0.02 Palmitate + 0.03 ocdca + 0.015 Myristic acid + 0.01 Episterol + 0.655 hexadecenoate + 0.01 hexacosanoate + 0.27 octadecenoate
- ModelSEED rxn39075 (episterol ester hydrolase, yeast-specific (extracellular); EPISTESTH_SCe; episterol ester hydrolase, yeast-specific): H2O + 0.01 episterol ester, yeast-specific = H+ + 0.02 Palmitate + 0.03 ocdca + 0.015 Myristic acid + 0.01 Episterol + 0.655 hexadecenoate + 0.01 hexacosanoate + 0.27 octadecenoate
